MNXR155603: Diacylglycerol kinase(16:1(9Z)/22:6(4Z,7Z,10Z,13Z,16Z,19Z))

Reaction: 1,2-Diacyl-sn-glycerol(16:1(9Z)/22:6(4Z,7Z,10Z,13Z,16Z,19Z)) (MNXM1091530) + ATP (MNXM3) = 1-9-hexadecenoyl-2-4,7,10,13,16,19-docosahexaenoyl-sn-glycerol-3-phosphate (MNXM1093542) + ADP (MNXM40333)
Not balanced or not checked.
Compounds:
- 1,2-Diacyl-sn-glycerol(16:1(9Z)/22:6(4Z,7Z,10Z,13Z,16Z,19Z)) (MNXM1091530; biggM:12dgr1619Z226n3)
- ATP (MNXM3; chebi:30616), C10H12N5O13P3, charge -4, SMILES NC1=NC=NC2=C1N=CN2[C@@H]1O[C@H](COP(=O)([O-])OP(=O)([O-])OP(=O)([O-])[O-])[C@@H](O)[C@H]1O
- 1-9-hexadecenoyl-2-4,7,10,13,16,19-docosahexaenoyl-sn-glycerol-3-phosphate (MNXM1093542; biggM:pa1619Z226n3)
- ADP (MNXM40333; chebi:456216), C10H12N5O10P2, charge -3, SMILES NC1=NC=NC2=C1N=CN2[C@@H]1O[C@H](COP(=O)([O-])OP(=O)([O-])[O-])[C@@H](O)[C@H]1O

The same reaction in each source database:
- BiGG DAGK_HDE_DHA_c (Diacylglycerol kinase(16:1(9Z)/22:6(4Z,7Z,10Z,13Z,16Z,19Z))): ADP C10H12N5O10P2 + H+ + 1-9-hexadecenoyl-2-4,7,10,13,16,19-docosahexaenoyl-sn-glycerol-3-phosphate = ATP C10H12N5O13P3 + 1,2-Diacyl-sn-glycerol(16:1(9Z)/22:6(4Z,7Z,10Z,13Z,16Z,19Z))
